XK-related protein 2
KEGG ortholog K26809
Symbol: XKRX, XKR2

Functional classification
* KEGG Orthology (KO) > Not Included in Pathway or Brite > Unclassified: signaling and cellular processes > Signaling proteins

Genes in model organisms
* Homo sapiens (human): XKRX
* Mus musculus (house mouse): Xkrx
* Rattus norvegicus (rat): Xkrx
* Danio rerio (zebrafish): xkrx

Cross-references
* TC: 2.A.112.1.6

References
* Calenda G et al. Identification of two new members, XPLAC and XTES, of the XK family. Gene 370:6-16 (2006) PMID:16431037
